Trim21
Organism: Mus musculus
Protein name: E3 ubiquitin-protein ligase TRIM21

Receptors in cell-cell communication lists:
- Clec1a (C-type lectin domain family 1 member A): listed by ConnectomeDB2025; inferred from the human pair; PMID 36399563